Text mining of the figure suggests these Homo sapiens genes: FGG, FGB, BTK, FGA

Caption: Effects of vitamin K antagonists (VKA), such as warfarin, low-molecular-weight heparin (LMWH), and dabigatran, on the coagulation pathway. VKAs indirectly inhibit both the intrinsic and extrinsic pathways. LMWH indirectly inhibit factor Xa and thrombin via inhibition of antithrombin (AT). Dabigatran directly inhibits factor IIa (thrombin). UFH, unfractionated heparin.
Paper: Dabigatran and Kidney Disease: A Bad Combination. Felix Knauf, et al. Clin J Am Soc Nephrol. 2013 Sep 6;8(9):1591-1597. PMC3805067, F1
Pathway figure: Effects of vitamin K antagonists (VKA), such as warfarin, low-molecular-weight heparin (LMWH), and dabigatran, on the coagulation pathway
